A pathway in Homo sapiens.

Interactions:
- (GNAS, GNAL) -> (ADCY3, ADCY5, ADCY4, ADCY6, ADCY2, ADCY9, ADCY1, ADCY8, ADCY7)
- (ADCY3, ADCY5, ADCY4, ADCY6, ADCY2, ADCY9, ADCY1, ADCY8, ADCY7) -> cAMP
- cAMP -> (PRKAR2B, PRKAR1B, PRKAR1A, PRKACB, PRKAR2A, PRKACA, PRKACG)
- (PRKAR2B, PRKAR1B, PRKAR1A, PRKACB, PRKAR2A, PRKACA, PRKACG) -> Transcription (dashed line)
- (GNAO1, GNAZ, GNAI1, GNAI3, GNAI2) -| (ADCY3, ADCY5, ADCY4, ADCY6, ADCY2, ADCY9, ADCY1, ADCY8, ADCY7)
- (GNAO1, GNAZ, GNAI1, GNAI3, GNAI2) -> KCNJ3
- (GNAQ, GNA14, GNA11, GNA15) -> PLCB3
- PLCB3 -> DAG (dashed line)
- PLCB3 -> IP3
- PLCB3 -> (RRAS, NRAS, HRAS, KRAS) (dashed line)
- DAG -> (PRKCD, PRKCB1, PRKCH, PRKD1, PRKD3, PRKCQ, PRKCE, PRKCG, PRKCA, PRKCI, PRKCZ)
- (PRKCD, PRKCB1, PRKCH, PRKD1, PRKD3, PRKCQ, PRKCE, PRKCG, PRKCA, PRKCI, PRKCZ) -> Cell response (dashed line)
- IP3 -> ITPR1
- ITPR1 -> Ca²⁺
- Ca²⁺ -> (PRKCD, PRKCB1, PRKCH, PRKD1, PRKD3, PRKCQ, PRKCE, PRKCG, PRKCA, PRKCI, PRKCZ)
- Ca²⁺ -> (PPP3CC, PPP3CA)
- Ca²⁺ -> CALM1
- (PPP3CC, PPP3CA) -> Transcription (dashed line)
- CALM1 -> Cell response (dashed line)
- (GNA13, GNA12) -> ARHGEF1
- ARHGEF1 -> RHOA
- RHOA -> SLC9A1 (dashed line)
- SLC9A1 -> Cytoskeletal changes (dashed line)
- cAMP phosphodiesterases -| cAMP

Also drawn, without a connecting line: (PDE7B, PDE4A, PDE1B, PDE4D, PDE8B, PDE1A, PDE1C, PDE8A, PDE4C, PDE4B, PDE7A); (GNB3, GNB2, GNB5, GNB1); (GNG10, GNG12, GNG11, GNG13, GNGT1, GNGT2, GNG8, GNG7, GNG5, GNG3, GNG4); (AKAP8, AKAP1, AKAP5, AKAP7, AKAP3, AKAP6, AKAP13, AKAP12, AKAP4, AKAP11, AKAP2 (PALM2AKAP2), AKAP10, AKAP9)

Genes and proteins (92): PRKAR2B, GNG10, PDE7B, ADCY3, ADCY5, GNG12, GNG11, AKAP8, PPP3CC, AKAP1, PRKAR1B, GNAS, PRKCD, GNB3, PDE4A, PDE1B, GNAQ, GNAO1, PDE4D, PRKCB, RRAS, GNA14, AKAP5, GNAZ, ADCY4, PDE8B, NRAS, GNG13, GNGT1, GNB2, PRKAR1A, GNA11, PRKCH, PPP3CA, GNAI1, CALM1, PRKACB, PRKAR2A, GNB5, KCNJ3, PLCB3, AKAP7, GNA13, ADCY6, AKAP3, PDE1A, PDE1C, ADCY2, GNAL, PRKD1, PRKD3, ADCY9, AKAP6, ADCY1, AKAP13, GNA15, PDE8A, AKAP12, RHOA, AKAP4, GNAI3, AKAP11, GNGT2, PRKCQ, PALM2AKAP2, PDE4C, GNG8, PRKCE, GNG7, PRKCG, GNB1, PRKCA, PRKCI, GNG5, GNG3, HRAS, PRKCZ, ARHGEF1, AKAP10, ADCY8, ADCY7, PRKACA, PDE4B, KRAS, PDE7A, AKAP9, GNG4, GNA12, ITPR1, PRKACG, SLC9A1, GNAI2

Metabolites: IP3, Ca²⁺, DAG, cAMP

Pathway name: G protein signaling
Organism: Homo sapiens. WikiPathways WP35.
Classified as: G protein mediated signaling pathway via Galphas family; G protein mediated signaling pathway via Galphai family; G protein mediated signaling pathway; G protein mediated signaling pathway via Galphaq family; G protein mediated signaling pathway via Galpha12/Galpha13 family

G proteins, short for guanine nucleotide-binding proteins, are a family of proteins involved in second messenger cascades.
G proteins are so called because they function as "molecular switches". They alternate from 'inactive' guanosine diphosphate (GDP) to 'active' guanosine triphosphate (GTP), which is a binding state, and which proceeds to regulate downstream cell processes.

Source: Wikipedia

Proteins on this pathway have targeted assays available via the CPTAC Assay Portal

Diagram labels: G12/13; G beta; AKAPs; G gamma; Adenylate cyclases; Protein kinase C; Phosphatase 2B; Protein kinase A
References:
- Stryer L et al. (1986) G proteins: a family of signal transducers. Annu Rev Cell Biol. PMID 3103658
- Neves SR et al. (2002) G protein pathways. Science. PMID 12040175